Cholesterol, HDL
Labeo bata, Comparative Toxicogenomics Database, MeSH D008076

Effects on cell and tissue processes:
- [bisphenol A affects cholesterol homeostasis] which results in increased abundance of Cholesterol, HDL, in Serum (PMID 32800225)
